Glycerol degradation via glycerol kinase pathway in Escherichia coli (strain K12 / DH10B)

Class: Polyol metabolism

Sub-pathway: sn-glycerol 3-phosphate from glycerol
Step 1 of 1: Glycerol kinase, gene glpK (ECDH10B_4115), UniProt B1XB92, EC 2.7.1.30
  glycerol + ATP = sn-glycerol 3-phosphate + ADP + H(+) [RHEA:21644]
  Regulation: Activity of this regulatory enzyme is affected by several metabolites. Allosterically and non-competitively inhibited by fructose 1,6-bisphosphate (FBP) and unphosphorylated phosphocarrier protein EIIA-Glc (III-Glc), an integral component of the bacterial phosphotransferase (PTS) system.
  Evidence for the pathway: by sequence model

Sub-pathway: glycerone phosphate from sn-glycerol 3-phosphate (anaerobic route)
Step 1 of 1: Anaerobic glycerol-3-phosphate dehydrogenase subunit B, gene glpB (ECDH10B_2401), UniProt B1X8D6, EC 1.1.5.3
  a quinone + sn-glycerol 3-phosphate = dihydroxyacetone phosphate + a quinol [RHEA:18977]
  Cofactors: FMN
  Evidence for the pathway: by sequence model
